Reaction: taurocholate amidohydrolase
KEGG reaction R02797

[Equation]
Taurocholate + H2O <=> Cholic acid + Taurine

[Compounds]
* H2O (C00001, H2O)
* Taurine (C00245, C2H7NO3S)
* Cholic acid (C00695, C24H40O5)
* Taurocholate (C05122, C26H45NO7S)

[Substrate-product pairs]
* Cholic acid / Taurocholate (RC00090)
* Taurine / Taurocholate (RC00096)

[Pathways]
* Primary bile acid biosynthesis (map00120)
* Metabolic pathways (map01100)

[Enzymes]
* choloylglycine hydrolase (EC 3.5.1.24)

[Orthologs]
* choloylglycine hydrolase (cbh, bsh, K01442)
